Recruitment of mitotic centrosome proteins and complexes
Signed pathway graph from Reactome. Organism: Homo sapiens.
Genes (1): PLK1

centrosome activates or gives rise to (+) Centrosomes containing recruited CDK11p58
Centrosome associated  Plk1 is a complex of centrosome, PLK1
Mature centrosomes enriched in gamma-TURC complexes is a complex of centrosome, gamma-tubulin complex